Reaction: (2E)-geranyl diphosphate (MNXM100) = diphosphate (MNXM11) + camphene (MNXM8362)
Mass and charge balanced.

The same reaction in each source database:
- KEGG: Geranyl diphosphate <=> Camphene + Diphosphate
- Rhea: (2E)-geranyl diphosphate = camphene + diphosphate
- ModelSEED: Geranyldiphosphate = PPi + H+ + Camphene

Names: geranyl-diphosphate diphosphate-lyase (cyclizing, comphene-forming); geranyl-diphosphate diphosphate-lyase (cyclizing, Comphene-forming); R02011
EC numbers: 4.2.3.-
Source identifiers: KEGG R02011, Rhea 80391, ModelSEED rxn14337
MetaNetX MNXR107278
